Organism: Mus musculus
Source: CORUM 5.0

Subunits:
- Per2
- Sfpq
- Sin3a

Complex: Per2-Sfpq-Sin3a complex